# Gamma-aminobutyric acid receptor-associated protein-like 1 (gene GABARAPL1, UniProt Q8HYB6, BMDBP02178)

Organism: Bos taurus
Type: enzyme
Specific function: Ubiquitin-like modifier that increases cell-surface expression of kappa-type opioid receptor through facilitating anterograde intracellular trafficking of the receptor. Involved in formation of autophagosomal vacuoles. Whereas LC3s are involved in elongation of the phagophore membrane, the GABARAP/GATE-16 subfamily is essential for a later stage in autophagosome maturation (By similarity).

## Associated metabolites
Gamma-Aminobutyric acid